Curated chemical-gene interactions, Comparative Toxicogenomics Database
Organism: Porcellio scaber

The compound affects the expression of protein:
- HSPA5, TUBB (PMID 20189627)

Compound: bisphenol A (MeSH C006780)
